EC 2.8.1.8: lipoyl synthase (BRENDA)
MetaCyc pathways: lipoate biosynthesis and incorporation I; lipoate biosynthesis and incorporation II; lipoate biosynthesis and incorporation III (Bacillus); lipoate biosynthesis and incorporation IV (yeast); lipoate biosynthesis and incorporation V (mammals)

Bryant, P.; Kriek, M.; Wood, R.J.; Roach, P.L. The activity of a thermostable lipoyl synthase from Sulfolobus solfataricus with a synthetic octanoyl substrate (2006), Anal. Biochem., 351, 44-49.
Organisms: Saccharolobus solfataricus
Substrates and products: protein N6-(octanoyl)lysine + sulfur + S-adenosyl-L-methionine -> protein N6-(lipoyl)lysine + L-methionine + 5'-deoxyadenosyl radicals (tetrapeptide substrate, containing an Nepsilon-octanoyl lysine residue, corresponding in sequence to the lipoyl binding domain of the E2 subunit of pyruvate dehydrogenase)
Temperature optimum: 60 °C
Cloning: expression in Escherichia coli
Purification: recombinant

Miller, J.R.; Busby, R.W.; Jordan, S.W.; Cheek, J.; Henshaw, T.F.; Ashley, G.W.; Broderick, J.B.; Cronan, J.E., Jr.; Marletta, M.A. Escherichia coli LipA is a lipoyl synthase: in vitro biosynthesis of lipoylated pyruvate dehydrogenase complex from octanoyl-acyl carrier protein (2000), Biochemistry, 39, 15166-15178.
Organisms: Escherichia coli
Metals and ions: Iron (iron-sulfur protein. Presence of [3Fe-4S] and/or [4Fe-4S]clusters in both monomeric and dimeric LipA)
Subunits: enzyme is isolated as a micture of 70% monomer and 30% dimer
Molecular weight: 43300 Da (monomer, gel filtration); 84600 Da (dimer, gel filtration)
Purification: wild-type and hexahistidine-tagged LipA

Cicchillo, R.M.; Iwig, D.F.; Jones, A.D.; Nesbitt, N.M.; Baleanu-Gogonea, C.; Souder, M.G.; Tu, L.; Booker, S.J. Lipoyl synthase requires two equivalents of S-adenosyl-L-methionine to synthesize one equivalent of lipoic acid (2004), Biochemistry, 43, 6378-6386.
Organisms: Escherichia coli
Substrates and products: protein N6-(octanoyl)lysine + sulfur + S-adenosyl-L-methionine => protein N6-(lipoyl)lysine + L-methionine + 5'-deoxyadenosyl radicals (lipoyl-bearing subunit of the glycine cleavage system (H-protein) is a substrate for LipA. 5'-deoxyadenosyl radical acts directly on the octanoyl substrate. 2 equivalents of S-adenosyl-L-methionine are cleaved irreversibly in forming 1 equivalent of [lipoyl]H-protein and are consistent with a model in which two LipA proteins are required to synthesize one lipoyl group)
Names used: LipA

Zhao, X.; Miller, J.R.; Jiang, Y.; Marletta, M.A.; Cronan, J.E. Assembly of the covalent linkage between lipoic acid and its cognate enzymes (2003), Chem. Biol., 10, 1293-1302.
Organisms: Escherichia coli
Substrates and products: protein N6-(octanoyl)lysine + sulfur + S-adenosyl-L-methionine -> protein N6-(lipoyl)lysine + 2 L-methionine + 5'-deoxyadenosyl radical (octanoylated pyruvate dehydrogenase E2 domain)

Ollagnier-de Choudens, S.; Fontecave, M. The lipoate synthase from Escherichia coli is an iron-sulfur protein (1999), FEBS Lett., 453, 25-28.
Organisms: Escherichia coli
Protein: overexpressing strain
Metals and ions: Iron (presence of a (2Fe-2S) center per protein. These clusters are converted to (4Fe-4S) centers during reduction under anaerobic conditions)
Localisation: inclusion body
Names used: LipA protein

Thomsen-Zieger, N.; Schachtner, J.; Seeber, F. Apicomplexan parasites contain a single lipoic acid synthase located in the plastid (2003), FEBS Lett., 547, 80-86.
Organisms: Toxoplasma gondii
Protein: lipA (Q86G50)
Metals and ions: Iron ([Fe-S] protein)
Localisation: apicoplast
Names used: LipA

Cicchillo, R.M.; Booker, S.J. Mechanistic investigations of lipoic acid biosynthesis in Escherichia coli: both sulfur atoms in lipoic acid are contributed by the same lipoyl synthase polypeptide (2005), J. Am. Chem. Soc., 127, 2860-2861.
Organisms: Escherichia coli
Substrates and products: protein N6-(octanoyl)lysine + sulfur + S-adenosyl-L-methionine -> protein N6-(lipoyl)lysine + 2 L-methionine + 2 5'-deoxyadenosyl radicals (both sulfur atoms in lipoic acid are contributed by the same lipoyl synthase polypeptide)

vanden Boom, T.J.; Reed, K.E.; Cronan, J.E. Lipoic acid metabolism in Escherichia coli: isolation of null mutants defective in lipoic acid biosynthesis, molecular cloning and characterization of the E. coli lip locus, and identification of the lipoylated protein of the glycine cleavage system (1991), J. Bacteriol., 173, 6411-6420.
Organisms: Escherichia coli
Subunits: x * 36000, SDS-PAGE
Molecular weight: 36000 Da (x * 36000, SDS-PAGE)
Names used: LipA; LS

Jordan, S.W.; Cronan, J.E. A new metabolic link. The acyl carrier protein of lipid synthesis donates lipoic acid to the pyruvate dehydrogenase complex in Escherichia coli (1997), J. Biol. Chem., 272, 17903-17906.
Organisms: Escherichia coli, Neurospora crassa, Pisum sativum
Natural substrates and products: final step in de novo biosynthesis of lipoyl cofactor. The lipoyl cofactor is essential for the function of pyruvate dehydrogenase (E2 domain) [Escherichia coli, Neurospora crassa, Pisum sativum]
Localisation: mitochondrion [Neurospora crassa, Pisum sativum]

Kriek, M.; Peters, L.; Takahashi, Y.; Roach, P.L. Effect of iron-sulfur cluster assembly proteins on the expression of Escherichia coli lipoic acid synthase (2003), Protein Expr. Purif., 28, 241-245.
Organisms: Escherichia coli
Cloning: coexpression of lipA with groESL, trxA, or fragments of the isc operon such as iscSUA orhscBAfdx does not improve expression levels of soluble holo-LipA. Coexpression of lipA with iscSUA and hscBAfdx on a multi-cistronic plasmid does improve the expression of soluble LipAH and increases the molar ratios of iron and sulfide per LipAH
Purification: C-terminally His-tagged protein
Names used: LipA

Douglas, P.; Kriek, M.; Bryant, P.; Roach, P.L. Lipoyl synthase inserts sulfur atoms into an octanoyl substrate in a stepwise manner (2006), Angew. Chem., 45, 5197-5199.
Organisms: Saccharolobus solfataricus
Reaction and mechanism: [protein]-N6-(octanoyl)-L-lysine + an [Fe-S] cluster scaffold protein carrying a [4Fe-4S]2+ cluster + 2 S-adenosyl-L-methionine + 2 oxidized [2Fe-2S] ferredoxin + 6 H+ = [protein]-N6-[(R)-dihydrolipoyl]-L-lysine + an [Fe-S] cluster scaffold protein + 2 sulfide + 4 Fe3+ + 2 L-methionine + 2 5'-deoxyadenosine + 2 reduced [2Fe-2S] ferredoxin (mechanism: sulfur is first inserted at C6 of octanoyl substrate to form an enzyme bound intermediate. In a subsequent rate determining step, the second sulfur atom is inserted at C8, suggesting an energy profile of the reaction reflecting the relative bond strengths of the primary and secondary C-H bonds to be cleaved at C8 and C6, resp.)
Substrates and products: insertion of sulfur into octanoyl groups is first at C6 to form an enzyme bound intermediate, and in a subsequent step a second sulfur is inserted at C8

Christensen, Q.H.; Cronan, J.E. Lipoic acid synthesis: a new family of octanoyltransferases generally annotated as lipoate protein ligases (2010), Biochemistry, 49, 10024-10036.
Organisms: Bacillus subtilis
Natural substrates and products: protein N6-(octanoyl)lysine + sulfur + S-adenosyl-L-methionine => protein N6-(lipoyl)lysine + L-methionine + 5'-deoxyadenosine
Cofactors: S-adenosyl-L-methionine
Names used: LipA; lipoate synthase

Martin, N.; Christensen, Q.H.; Mansilla, M.C.; Cronan, J.E.; de Mendoza, D. A novel two-gene requirement for the octanoyltransfer reaction of Bacillus subtilis lipoic acid biosynthesis (2011), Mol. Microbiol., 80, 335-349.
Organisms: Bacillus subtilis
Natural substrates and products: protein N6-(octanoyl)lysine + sulfur + S-adenosyl-L-methionine -> protein N6-(lipoyl)lysine + L-methionine + 5'-deoxyadenosine
Function: metabolism (the enzyme is involved in lipoic acid synthesis)
Names used: LipA; lipoate synthase

Ewald, R.; Hoffmann, C.; Neuhaus, E.; Bauwe, H. Two redundant octanoyltransferases and one obligatory lipoyl synthase provide protein-lipoylation autonomy to plastids of Arabidopsis (2014), Plant Biol., 16, 35-42.
Organisms: Arabidopsis thaliana
Protein: LIP1 (Q9ZWT1)
Natural substrates and products: protein N6-(octanoyl)lysine + sulfur + S-adenosyl-L-methionine -> protein N6-(lipoyl)lysine + L-methionine + 5'-deoxyadenosine
Function: malfunction (the knockout of isoform LIP1p is fatal for early embryo development); physiological function (isoform LIP1 is indispensable for embryo development and essential for plastids)
Localisation: plastid
Names used: Lip1 (isoform)

Lanz, N.D.; Pandelia, M.E.; Kakar, E.S.; Lee, K.H.; Krebs, C.; Booker, S.J. Evidence for a catalytically and kinetically competent enzyme-substrate cross-linked intermediate in catalysis by lipoyl synthase (2014), Biochemistry, 53, 4557-4572.
Organisms: Escherichia coli, Thermus thermophilus
Natural substrates and products: protein N6-(octanoyl)lysine + sulfur-(sulfur carrier) + S-adenosyl-L-methionine + reduced [4Fe-4S] cluster -> protein N6-(lipoyl)lysine + (sulfur carrier) + L-methionine + 5'-deoxyadenosine + oxidized [4Fe-4S] cluster [Thermus thermophilus, Escherichia coli]
Substrates and products: biotin-PEG-Glu-Ser-Val-([8,8,8-2H3]-N6-octanoyl)Lys-Ala-Ala-Ser-As + sulfur-(sulfur carrier) + S-adenosyl-L-methionine + reduced [4Fe-4S] ferredoxin -> biotin-PEG-Glu-Ser-Val-([8,8,8-2H3]-N6-lipoyl)Lys-Ala-Ala-Ser-As + (sulfur carrier) + L-methionine + 5'-deoxyadenosine + oxidized [4Fe-4S] ferredoxin [Thermus thermophilus, Escherichia coli]; Glu-Ser-Val-(N6-octanoyl)Lys-Ala-Ala-Ser-Asp + sulfur-(sulfur carrier) + S-adenosyl-L-methionine + reduced [4Fe-4S] dithionite -> Glu-Ser-Val-(N6-lipoyl)Lys-Ala-Ala-Ser-Asp + (sulfur carrier) + L-methionine + 5'-deoxyadenosine + oxidized [4Fe-4S] dithionite [Thermus thermophilus, Escherichia coli]; [8,8,8-2H3]-octanoyl-H protein + sulfur-(sulfur carrier) + S-adenosyl-L-methionine + reduced [4Fe-4S] dithionite -> [8,8,8-2H3]-lipoyl-H protein + (sulfur carrier) + L-methionine + 5'-deoxyadenosine + oxidized [4Fe-4S] dithionite [Thermus thermophilus, Escherichia coli]
Cofactors: S-adenosyl-L-methionine [Thermus thermophilus, Escherichia coli]

Lanz, N.D.; Lee, K.H.; Horstmann, A.K.; Pandelia, M.E.; Cicchillo, R.M.; Krebs, C.; Booker, S.J. Characterization of Lipoyl Synthase from Mycobacterium tuberculosis (2016), Biochemistry, 55, 1372-1383.
Organisms: Mycobacterium tuberculosis
Natural substrates and products: protein N6-(octanoyl)lysine + sulfur-(sulfur carrier) + S-adenosyl-L-methionine + reduced [2Fe-2S] ferredoxin -> protein N6-(lipoyl)lysine + (sulfur carrier) + L-methionine + 5'-deoxyadenosine + oxidized [2Fe-2S] ferredoxin
Substrates and products: H protein N6-(octanoyl)lysine + sulfur-(sulfur carrier) + S-adenosyl-L-methionine + reduced [2Fe-2S] dithionite -> H protein N6-(lipoyl)lysine + (sulfur carrier) + L-methionine + 5'-deoxyadenosine + oxidized [2Fe-2S] dithionite; H protein N6-(octanoyl)lysine + sulfur-(sulfur carrier) + S-adenosyl-L-methionine + reduced [2Fe-2S] flavodoxin -> H protein N6-(lipoyl)lysine + (sulfur carrier) + L-methionine + 5'-deoxyadenosine + oxidized [2Fe-2S] flavodoxin
Cofactors: 4Fe-4S-center (the enzyme LipA harbors two [4Fe-4S] clusters that are essential for its activity)
Purification: Ni-NTA resin chromatography and Sephacryl 200 gel filtration
Names used: LipA

McLaughlin, M.I.; Lanz, N.D.; Goldman, P.J.; Lee, K.H.; Booker, S.J.; Drennan, C.L. Crystallographic snapshots of sulfur insertion by lipoyl synthase (2016), Proc. Natl. Acad. Sci. USA, 113, 9446-9450.
Organisms: Mycobacterium tuberculosis
Protein: lipA (P9WK91)
Cofactors: 4Fe-4S-center; S-adenosyl-L-methionine
Crystal structure: hanging drop vapor diffusion method, using 0.1 M HEPES, pH 7.5, 12% (w/v) PEG 10000, 7.5% (v/v) 2-methyl-2,4-pentanediol
Cloning: expressed in Escherichia coli BL21(DE3) cells
Purification: Ni-NTA column chromatography and Sephacryl S-200 gel filtration
Names used: LipA

Dong, G.; Cao, L.; Ryde, U. Insight into the reaction mechanism of lipoyl synthase a QM/MM study (2018), J. Biol. Inorg. Chem., 23, 221-229 .
Organisms: Mycobacterium tuberculosis, Mycobacterium tuberculosis ATCC 25618
Protein: lipA (P9WK91) [Mycobacterium tuberculosis, Mycobacterium tuberculosis ATCC 25618]
Cofactors: [4Fe-4S]-center (the ground state of the two FeS clusters, both in the [4Fe4S]2+ oxidation state, is a singlet state with antiferromagnetically coupled high-spin Fe ions. There is a large variation of the energies of the various broken-symmetry states, up to 40 kJ/mol. For the two S-insertion reactions, the highest energy barrier is found for the hydrogen-atom abstraction from the octanoyl substrate by 5'-dA radical. The formation of 5'-dA radical shows an energy barrier of 6 kJ/mol for the first S-insertion reaction and no barrier for the second S-insertion reaction. Thehe first S ion attack on the C6 radical of octanoyl takes place directly by the transfer of the H6 from the substrate to 5'-dA radical, whereas for the second S-insertion reaction, a C8 radical intermediate is formed with a rate-limiting barrier of 71 kJ/mol) [Mycobacterium tuberculosis]
Names used: LipA [Mycobacterium tuberculosis]

Araya-Flores, J.; Miranda, S.; Covarrubias, M.P.; Stange, C.; Handford, M. Solanum lycopersicum (tomato) possesses mitochondrial and plastidial lipoyl synthases capable of increasing lipoylation levels when expressed in bacteria (2020), Plant Physiol. Biochem., 151, 264-270 .
Organisms: Solanum lycopersicum
Protein: LOC101258875 (A0A3Q7HFP0), LIP1P (Q8LEE8)
Function: physiological function (when heterologously expressed in an Escherichia coli LipA mutant, both isoforms Lip1 and Lip2 (Lip1p) are capable of complementing specific growth phenotypes and increasing lipoylation levels of E2 subunits of pyruvate dehydrogenase in vivo); physiological function (when heterologously expressed in an Escherichia coli lipA mutant, both isoforms Lip1 and Lip2 are capable of complementing specific growth phenotypes and increasing lipoylation levels of E2 subunits of pyruvate dehydrogenase in vivo)
Localisation: chloroplast; mitochondrion
Source tissue: fruit (highest level of transcripts is found in the later stages of fruit development); Lip1 is widely expressed, particularly in reproductive organs; Lip1p is widely expressed, particularly in reproductive organs
Subunits: x * 42160, calculated from sequence; x * 47590, calculated from sequence
Names used: At5g08415; Lip1; LIP1p

McCarthy, E.; Booker, S. Destruction and reformation of an iron-sulfur cluster during catalysis by lipoyl synthase (2017), Science, 358, 373-377 .
Organisms: Escherichia coli
Protein: lipA (P60716)
Cofactors: [4Fe-4S]-center (LipA contains two [4Fe-4S] clusters, one of them is degraded during turnover, limiting LipA to one turnover in vitro. The iron-sulfur (Fe-S) cluster carrier protein NfuA, the bacterial ortholog of NFU1, efficiently reconstitutes the auxiliary cluster during LipA catalysis in a step that is not rate-limiting)